lgsn (ZFIN:ZDB-GENE-060312-26)
GO-CAM causal activity model. Organism: Danio rerio.

Annotated activities:
- lgsn acts causally upstream of or within lens morphogenesis in camera-type eye [PMID 18406404]
- lgsn acts causally upstream of or within cell differentiation [PMID 18406404]
Other statements:
- lgsn (located in actin filament) [PMID 18406404]